Postulated model for the mechanism underlying IGF-Trap resistance in MDA-MB-231
Identification of a Resistance Mechanism to IGF-IR Targeting in Human Triple Negative MDA-MB-231 Breast Cancer Cells. Jennifer Tsui, et al. Biomolecules. 2021 Apr;11(4):527. PMC8065809, F10

A postulated model for the mechanism underlying IGF-Trap resistance in MDA-MB-231. The IGF-Trap inhibits IGF-IR signaling, decreasing ERK phosphorylation and cell cycle progression and inducing apoptosis in MDA-MB-231 cells (Left). Our findings suggest that MDA-MB-231 cells that are continuously exposed to the IGF-Trap lose the sensitivity to the growth inhibitory effect of the Trap, due to increased autocrine FGFR1 signaling and ERK activation, mediated by increased FGFR1/FGF1 expression (Right). The increase in constitutive ERK phosphorylation may also contribute to increased mTORC1/S6K activation and protein synthesis in these cells, either directly or through crosstalk with the PI3K-AKT pathway []. Please note that postulated interactions are indicated by dotted arrows, while interactions elucidated by our data are indicated by solid arrows.

Automatic matches of the figure's words to Homo sapiens gene names (unchecked): FGFR1, FRS2, GRB2
